A tailoring enzyme of natural product biosynthesis.

Previously referenced retired MIBiG entry BGC0001664.

Reaction 1: cyclization
  CC(C)=CCCC(C)=CCC/C(C)=C/CCC(C)=CCc1cc(C(=O)O)cc(O)c1O => CC1(C)CCC[C@@]2(C)[C@@H]3CC[C@@]4(C)c5c(C(=O)O)cc(O)c(O)c5C[C@@H]4[C@@]3(C)CC[C@H]12 [intermediate]
  reaction SMARTS: [#6:4]\[#6:3](-[#6:5])=[#6:2]\[#6:1]-[#6:6]-[#6:7](-[#6:8])=[#6:9]-[#6:10]-[#6:11]\[#6:12](-[#6:13])=[#6:14]\[#6:15]-[#6:16]-[#6:17](-[#6:18])=[#6:19]-[#6:20]-[c:21]1[c:31][c:27]([c:26][c:24](-[#8:25])[c:22]1-[#8:23])-[#6:28](-[#8:29])=[O:30]>>[H:13][C@:12]12[#6:14]-[c:15]3[c:25]([c:21]([c:20][c:18](-[#8:19])[c:16]3-[#8:17])-[#6:22](-[#8:23])=[O:24])[C@:26]1([#6:27])[#6:28]-[#6:29][C@:30]1([H:31])[C@:10]2([#6:11])[#6:9]-[#6:8][C@:6]2([H:7])[C:3]([#6:4])([#6:5])[#6:2]-[#6:1]-[#6][C@@]12[#6]
  evidence: In vitro assay; doi:10.1002/anie.201611617

References: doi:10.1002/anie.201611617

The enzyme is MstE, Terpene cyclase (MITE MITE0000106; uniprot A0A2D1CM82, genpept ATN39899.1).